Candidate Homo sapiens genes, from OCR of the figure and alias matching: MSC, IFNG, STAT2, FOS, IRF1, GP2

Caption: TIL activated by co-culture with M38 melanoma upregulate interferon signalling pathways. MSCs and HLA-A*0201+ TIL (TIL-H1 and TIL-A42) were co-cultured with HLA-A*0201+ M38 melanoma (n=12) or M28 melanoma, which lacked HLA-A*0201 (n=12); control TIL and TIL gene expression and supernatant protein levels were analysed. (A) Experimental design: MSCs were seeded at the bottom of a six-well plate; the melanoma cell lines, either M38 or M28, were seeded in the six-well transwells and placed above the MSCs. The TILs were added to the same transwells containing melanoma cells. (B) Ingenuity pathway analysis (IPA) of activated differentially expressed TIL genes showed that the expression of genes in the interferon signalling pathway changed, including IFN-γ, IRF1, JAK1, and STAT1. (C) In M38 melanoma-activated TIL IFN-γ increased 473-fold at the protein level and 20.24-fold at the gene level compared with control TIL. (D) Protein analysis shows the IFN-γ concentration in the co-culture supernatants (pg ml−1). The pink bars represent supernatants from MSCs co-cultured with TIL-H1 and M38 melanoma cell lines and the yellow bars represent MSCs co-cultured with TIL-A42 and M38 melanoma cell lines.
Paper: Direct T cell–tumour interaction triggers TH1 phenotype activation through the modification of the mesenchymal stromal cells transcriptional programme. P Jin, et al. Br J Cancer. 2014 Jun 10;110(12):2955-2964. PMC4056054, Figure 1
Pathway figure: Co-culture with M38 melanoma upregulate interferon signalling pathways
